Enzyme: alpha-1,2-colitosyltransferase
EC 2.4.1.341
Class: Transferases > Glycosyltransferases > Hexosyltransferases
Systematic name: GDP-beta-L-colitose:beta-D-galactopyranosyl-(1->3)-N-acetyl-D-glucosamine L-colitosyltransferase (configuration-inverting)
Also called: wbgN (gene name)

## Reaction
- GDP-beta-L-colitose + beta-D-galactopyranosyl-(1->3)-N-acetyl-D-glucosamine = GDP + alpha-L-colitosyl-(1->2)-beta-D-galactosyl-(1->3)-N-acetyl-D-glucosamine

## Substrates
- GDP-beta-L-colitose; beta-D-galactopyranosyl-(1->3)-N-acetyl-D-glucosamine

## Products
- GDP; alpha-L-colitosyl-(1->2)-beta-D-galactosyl-(1->3)-N-acetyl-D-glucosamine

## Comment
- The enzyme, characterized from the bacterium Escherichia coli O55:H7, participates in the biosynthesis of an O-antigen. The reaction involves anomeric inversion, and does not require any metal ions. The enzyme is highly specific towards the acceptor, exclusively recognizing lacto-N-biose, but can accept GDP-L-fucose as the donor with almost the same activity as with GDP-beta-L-colitose.

## Orthologs
- O55-antigen biosynthesis alpha-1,2-colitosyltransferase (wbgN, K20883)

## History
- EC 2.4.1.341 created 2016

## References
- Wu Z et al. Biochemical characterization of an alpha1,2-colitosyltransferase from Escherichia coli O55:H7. Glycobiology 26:493-500 (2016) PMID:26703456
